Abscisic acid biosynthesis
Organism: Arabidopsis thaliana. WikiPathways WP626.
Classified as: abscisic acid biosynthetic pathway

AGRON-OMICS Project

Abscisic acid (ABA), also known as ''abscisin II'' and ''dormin'', is a [[wikipedia:plant hormone|plant hormone]].  ABA functions in many plant developmental processes, including bud [[wikipedia:dormancy|dormancy]].

Source: [[wikipedia:Abscisic_acid|Wikipedia]]

How the pathway is wired (the order is not curated; it follows the arrows of the diagram):
1. Antheraxanthin -> Violaxanthin (catalysed by Zeaxanthin epoxidase)
2. Violaxanthin -> Neoxanthin (catalysed by Neoxanthin synthase (ABA4))
3. Neoxanthin -> Xanthoxin (catalysed by Neoxanthin cleavage enzyme)
4. Xanthoxin -> ABA-aldehyde (catalysed by Xanthoxin oxidase)
5. ABA-aldehyde -> ABA (catalysed by ABA-aldehyde oxidase)

Members (5): Zeaxanthin epoxidase, Xanthoxin oxidase, ABA4, ABA-aldehyde oxidase, Neoxanthin cleavage enzyme

Compounds: Neoxanthin, Violaxanthin, ABA, ABA-aldehyde, Antheraxanthin, Xanthoxin

References:
- Milborrow BV (2001) The pathway of biosynthesis of abscisic acid in vascular plants: a review of the present state of knowledge of ABA biosynthesis. J Exp Bot. PMID 11432933